# MMP9
Type: protein
Organism: Homo sapiens
Identifier: P14780
Protein name: Matrix metalloproteinase-9

Curated causal relations that act on it:
1. CCR6 (C-C chemokine receptor type 6) up-regulates the activity of MMP9.
  Evidence (PMID 15652956; Homo sapiens, pancreatic cancer cell): We hypothesized that MIP-3alpha promotes pancreatic cancer invasion through the up-regulation of MMP-9, a Type 4 collagenase.
2. ETS1 (Protein C-ets-1) increases the expression of MMP9 by transcriptional regulation (indirect).
  Evidence (PMID 22270366; Homo sapiens): VEGF-induced MMP-9 and MMP-13 promoter activities were down-regulated in ETS-1 siRNA-transfected cells. it is hypothesized that the activation of PI3K/AKT and p38 MAPK by VEGF results in ETS-1 gene expression, which activates MMP-9 and MMP-13, leading to the invasion and scattering of SKOV-3 cells.
3. NfKb-p65/p50 (complex: NFKB1, RELA) increases the expression of MMP9 by transcriptional regulation (indirect).
  Evidence (PMID 15536164; Homo sapiens): Biglycan, NGAL, and MMP-9 are transcriptionally up-regulated by NF-kappaB, a transcription factor that is activated in FAP nerves and SG.
4. SNAI2 (Zinc finger protein SNAI2) increases the expression of MMP9 by transcriptional regulation (indirect).
  Evidence (PMID 22074556; Homo sapiens, prostate cancer cell line): We demonstrated that forced expression of SLUG elevated CXCR4 and CXCL12 expression in human prostate cancer cell lines PC3, DU145, 22RV1, and LNCaP; conversely, reduced expression of SLUG by shRNA downregulated CXCR4 and CXCL12 expression at RNA and protein levels in prostate cancer cells. Furthermore, ectopic expression of SLUG increased MMP9 expression and activity in PC3, 22RV1, and DU-145 cells, and SLUG knockdown by shRNA downregulated MMP9 expression.
5. USP6 (Ubiquitin carboxyl-terminal hydrolase 6) increases the expression of MMP9 by transcriptional regulation (indirect).
  Evidence (PMID 20418905; Homo sapiens): In this study we show that tre17 is sufficient to induce expression of mmp-9 and mmp-10, in a manner requiring its usp activity, but not its ability to bind arf6. Tre17 induces transcription of mmp-9 through activation of nuclear factor-kappab (nf-kappab), mediated in part by the gtpase rhoa and its effector kinase, rock.
6. SPRY4 (Protein sprouty homolog 4) down-regulates the activity of MMP9 (indirect).
  Evidence (PMID 20501643; Homo sapiens, non-small cell lung cancer cell): When Spry4 was stably transfected into H157 and H2122 NSCLC cell lines, decreased migration and invasion were observed. Matrix metalloproteinase-9 activity was decreased, and the expression of matrix metalloproteinase inhibitors TIMP1 and CD82 were increased. Stable expression of Spry4 led to reduced cell growth and reduced anchorage-independent growth in NSCLC cell lines, along with upregulation of tumor suppressors p53 and p21.
7. A2M (Alpha-2-macroglobulin) down-regulates the activity of MMP9 by binding.
  Evidence (PMID 9344465; in vitro): Both PZP and a2M collagenase complexes incubated with gelatin demonstrated a significant inhibition of the catalytic activity  MMP-2 and MMP-9 cause a significant degradation of these bands and the background, a degradation which is prevented by both a2M and PZP.
8. PZP (Pregnancy zone protein) down-regulates the activity of MMP9 by binding.
  Evidence (PMID 9344465; in vitro): Both PZP and a2M collagenase complexes incubated with gelatin demonstrated a significant inhibition of the catalytic activity  MMP-2 and MMP-9 cause a significant degradation of these bands and the background, a degradation which is prevented by both a2M and PZP.
9. TIMP1 (Metalloproteinase inhibitor 1) down-regulates the activity of MMP9 by binding.
  Evidence (PMID 36935521; Homo sapiens, peripheral blood cell): Tissue inhibitor of metalloproteinase (TIMP-1) is an inhibitor of MMP-9 that binds to MMP-9 precursors and to the active form.
10. SPDEF (SAM pointed domain-containing Ets transcription factor) represses the expression of MMP9 by transcriptional regulation (indirect).
  Evidence (PMID 22761428; Homo sapiens, PrEC cell): Transcriptional analysis of several genes associated with tumor metastasis, invasion, and the epithelial-mesenchymal transition demonstrated that SPDEF expression selectively down-regulated MMP9 and MMP13 in prostate cancer cells.